Reaction: guanosine 2'-phosphate (MNXM18285) + H(+) (MNXM1) = 2',3'-cyclophospho-GMP (MNXM733912) + H2O (WATER)
Mass and charge balanced.

The same reaction in each source database:
- MetaCyc: guanosine 2',3'-cyclic monophosphate + H2O => H+ + guanosine 2'-monophosphate
- Rhea: 2',3'-cyclophospho-GMP + H2O = guanosine 2'-phosphate + H(+)
- SABIO-RK: H2O + 2',3'-Cyclic GMP = Guanosine 2'-phosphate
- ModelSEED: H2O + 2',3'-Cyclic GMP = H+ + guanosine 2'-monophosphate

Names: RXN-12058.c; 2',3'-cyclic-nucleotide 3'-phosphodiesterase
EC numbers: 3.1.4.37 (2',3'-cyclic-nucleotide 3'-phosphodiesterase)
Source identifiers: MetaCyc RXN-12058, Rhea 37211, SABIO-RK 12074, ModelSEED rxn17866
MetaNetX MNXR117325
